Vmn1r214 (MGI:MGI:2159663)
Organism: Mus musculus
Type: Gene Ontology causal activity model

Annotated activities:
- Vmn1r214 acts causally upstream of or within response to pheromone [PMID 11802169]
- Vmn1r214 acts causally upstream of or within hematopoietic progenitor cell differentiation [PMID 24029230]
- Vmn1r214 has pheromone binding [PMID 11802169]
- Vmn1r214 has pheromone receptor activity [PMID 11802169]
Other statements:
- Vmn1r214 (located in plasma membrane) [PMID 11802169]